C1y-C1y:O2a+*-*+O2a:C1y+O2x-C1y+O2x; O1a-O2a:*-C1y:C1y-C1y; O2a-O1a:C1y-*:C1y-C1y
KEGG reaction class RC01816 (atom-type changes at the reaction centre, the different atoms and the matched atoms)

## Substrate-product pairs
- Maltose / alpha,alpha-Trehalose

## Reactions
- Maltose <=> alpha,alpha-Trehalose (R01557)

## Pathways
- Starch and sucrose metabolism (rn00500)
- Metabolic pathways (rn01100)

## Orthologs
- maltose alpha-D-glucosyltransferase / alpha-amylase [EC:5.4.99.16 3.2.1.1] (K05343)
